Relations of Homo sapiens RAET1E-AS1 in Comparative Toxicogenomics Database, through Pathway Commons

RAET1E-AS1 is affected by bisphenol A [PMID 31601247]; cisplatin [PMID 27392435].